Automatic matches of the figure's words to Homo sapiens gene names (unchecked): TRAF3, TANK, IRF3, MAVS, TBK1, TLR4, MYD88, TLR3
Automatic matches of the figure's words to Mus musculus gene names (unchecked): Traf3, Tank, Mavs, Tbk1, Tlr4, Myd88, Tlr3

Caption: Pattern recognition receptor-mediated TBK1-IRF-3 signaling. Intracellular induction of pathogens is carried out through the detection of foreign molecular components (including cytoplasmic viral and bacterial nucleic acids). Once detected, the innate immune system induces type I interferon (IFN) production through the TANK-binding kinase 1 (TBK1)-interferon regulatory factor-3/7 (IRF-3/7) pathway. IRF-3/7 can be activated through two innate immune antiviral signal pathways, TLR3/TLR4-TIR domain-containing adaptor protein-inducing interferon β (TRIF) and RIG-I-MAVS, and then dimerize and merge into the nucleus to work
Paper: Pattern recognition receptors in health and diseases. Danyang Li, et al. Signal Transduct Target Ther. 2021;6:291. PMC8333067, F6
Pathway figure: Pattern recognition receptors in health and diseases
